phosphate acquisition

Organisms with evidence: Arabidopsis thaliana colInferred from experiment [Tran10], Burkholderia cenocepacia J2315, Glycine max, Ipomoea batatas, Medicago truncatula, Solanum lycopersicum, Solanum tuberosum, Zea mays
Source: MetaCyc

Reactions in order:
1. H2O + a phosphate monoester => an alcohol + phosphate (EC 3.1.3.2; ACID-PHOSPHATASE-RXN)
   enzyme: purple acid phosphatase [Nicotiana tabacum], encoded by PAP19 (Q84KZ1), PAP4 (Q84KZ3), PAP21 (Q84KS8)
   enzyme: purple acid phosphatase [Solanum lycopersicum], encoded by P83379, SAP1 (P83380)
   enzyme: acid phosphatase, gene not recorded (protein purple acid phosphatase)
   enzyme: purple acid phosphatase [Glycine max], encoded by PAP (Q09131)
   enzyme: purple acid phosphatase [Ipomoea batatas], encoded by PAP1 (Q9SE00), PAP2 (Q9SDZ9)
   enzyme: acid phosphatase / phosphotransferase [Escherichia coli], encoded by aphA (b4055); cofactors: Mg2+; activated by ethanol; inhibited by Ca2+, a nucleoside, guanosine, EDTA, phosphate, uridine; located in periplasm (sensu Gram-negative Bacteria)
   enzyme: purple acid phosphatase [Arabidopsis thaliana], encoded by PAP12; located in extracellular space
   enzyme: purple acid phosphatase [Arabidopsis thaliana], encoded by PAP26; located in extracellular space, vacuole

Genes (11): PAP19, P83379, PAP4, SAP1, PAP21, PAP, PAP1, aphA, PAP2, PAP12, PAP26

Identifier: PWY-6348
Pathway class: Phosphorus Compound Metabolism
Expected taxonomic range: Eukaryota; Bacteria
References: PMID 12473124, 11890682, 12021284, 19168668, 11024303, 10510276, 20545876, 1882180, 19376213, 18713395, 16244908, 15375722

Summary:
General Background

Plant growth and development requires macro and micronutrients, some of which are available only from external sources like the soil in which they grow. Phosphorous is one such essential macronutrient, it is usually absorbed and utilized by the plants in the form of phosphate (also known as inorganic phosphate, or Pi) [PMID 18713395]. Many soils are deficient in phosphate, leading to phosphate starvation for plants growing in them. Plants develop several strategies to overcome phosphate limitation, including morphological, biochemical and physiological responses to enhance the acquisition of this vital macronutrient. These combined responses enhance the chances of plants to survive the prospects of phosphate starvation. Due to continous leaching, ancient soils are known to become limited in the availability of phosphate.

Once absorbed, the phosphate is utilized inside the cells at optimum cellular concentration for the various developmental and biochemical processes. Phosphate acquisition is a complicated process and has various modified routes. The phosphate homeostasis is maintained by acquisition, limited consumption and effective recycling, when the supply and demand is not equitable. The molecular basis for these strategies is being studied in a number of species [PMID 19168668]. The Gulf Ryegrass is an ideal model plant as it hyperaccumulates phosphate utilizing multiple acquisition and mobilization systems under varying phosphate regimes [PMID 1882180]. In some plants the chief enzymes that partcipate in the transport and recycling of phosphate are developmentally regulated [PMID 12021284].

About This Pathway

The Purple Acid Phosphatases (PAP's) are said to play a role in phosphate salvaging when cells are depleted or starved of phosphate and under oxidative stress. Thus PAP's are crucial for the cellular metabolism and energy transduction processes. PAP's have also been isolated from mammalian and fungal sources, although the physiological function of these enzymes has yet to be established [PMID 10510276]. Genes encoding such enzymes are also present in some bacteria, including cyanobacteria, but their role is not clear. It has been suggested that they prevent damage caused by generated by invaded host cells (mycobacteria) or by the light-harvesting complex (cyanobacteria) [PMID 11024303]. However, the enzyme of Burkholderia cenocepacia J2315 is induced by lack of phosphate and excreted from the cell, suggesting it may be involved in phosphate acquisition [PMID 19376213].

The PAP enzymes may exist in two forms: the inactive purple form, where the redox-active iron is in the ferric state, and the active pink form, where the iron is reduced to the ferrous state.The PAP's are expressed in a tissue specific manner and often exist as isozymes [PMID 16244908, 15375722]. The isozymes exhibit variation in molecular structure, substrate specficity and localization.

Some PAP's, such as alkaline peroxidase / purple acid phosphatase from Solanum lycopersicum, are multifunctional enzymes that have both a purple acid phosphatase and an alkaline peroxidase function. These enzymes are hypothesized to function in the production of reactive oxygen species (ROS) [PMID 12473124]. The phosphatase and oxygen radical-generating activities of PAP's are functionally independent, similar to those of mammalian PAP [PMID 11890682].
